Reaction: 2'-dAdA-6-Carboxytetramethylrhodamine (MNXM1099720) + 6-Carboxyfluorescein-dArC-3'-phosphate (MNXM1099723) = 6'-Carboxyfluorescein-dArCdAdA-6-carboxytetramethylrhodamine (MNXM1099724) + H2O (WATER)
Not balanced or not checked.
Compounds:
- 2'-dAdA-6-Carboxytetramethylrhodamine (MNXM1099720; sabiorkM:30187)
- 6-Carboxyfluorescein-dArC-3'-phosphate (MNXM1099723; sabiorkM:30190)
- 6'-Carboxyfluorescein-dArCdAdA-6-carboxytetramethylrhodamine (MNXM1099724; sabiorkM:30191)
- H2O (WATER; mnx:WATER), H2O, charge 0, SMILES [H]O[H]

The same reaction in each source database:
- SABIO-RK: H2O + 6'-Carboxyfluorescein-dArCdAdA-6-carboxytetramethylrhodamine = 2'-dAdA-6-Carboxytetramethylrhodamine + 6-Carboxyfluorescein-dArC-3'-phosphate

Names: pancreatic ribonuclease
EC numbers: 3.1.27; 4.6.1.18 (pancreatic ribonuclease)
Source identifiers: SABIO-RK 14374
MetaNetX MNXR172253
